# The Fatty Acid Group Translocation (FAT) Family (TC 4.C.1)

Transporter Classification Database family. Class 4: Group Translocators; subclass 4.C: Acyl CoA ligase-coupled transporters. 23 transport systems.

4.C.1.1.1  Putative fatty acid transporter, FatP4 (Hall et al., 2005). See TC# 4.C.1.1.10 for details of the human ortholog.
  Example: FatP4 of Mus musculus (O88562) [Animals, yeast, plants, bacteria]
  Substrates: fatty acid
  Protein: Slc27a4 (Q91VE0) - Long-chain fatty acid transport protein 4 - Mus musculus (Mouse) - 1 TMS - Membrane / Multi-pass membrane protein
  PMIDs: 11404000, 16141072, 15489334, 9671728, 10518211, 14512415, 12821645, 12697906, 15653672, 15699031
  Pfam: PF00501

4.C.1.1.2  Long chain fatty acid transporter, Fat1 of 669 aa and 2 TMSs with an Nin-Cin topology. Obermeyer et al. 2007 proposed that Fat1p has a third region, which binds to the membrane and separates the highly conserved residues comprising the two halves of the ATP/AMP motif. The proposed topology places the ATP/AMP and FATP/VLACS domains on the inner face of the plasma membrane. The carboxyl-terminal region of Fat1p, which interacts with ACSL, is likewise positioned on the inner face of the plasma membrane (Obermeyer et al. 2007).
  Example: Fat1 of Saccharomyces cerevisiae (P38225) [Yeast]
  Substrates: fatty acid
  Protein: FAT1 (P38225) - Very long-chain fatty acid transport protein - Saccharomyces cerevisiae (strain ATCC 204508 / S288c) (Baker's yeast) - 3 TMS - Membrane / Multi-pass membrane protein
  PMIDs: 9079682, 7813418, 14562106
  Pfam: PF00501

4.C.1.1.3  Long chain fatty acid transporter/acyl-CoA synthetase, Fat1 or FACL6, of 597 aas and 0 TMSs. It is a peripherally membrane-attached protein that activates a broad spectrum of substrates (Mater et al. 2022). It activates fatty acids and thereby modulates the accumulation of triacylglycerol-containing lipid droplets that are used by Mb as an energy source during dormancy. Substrates include saturated and unsaturated fatty acids (C12-C20), some cholic acid derivatives, and even synthetic fatty acids, such as 9(E)-nitrooleicacid (Mater et al. 2022).
  Example: FAT1 of Mycobacterium tuberculosis (O05307) [Bacteria]
  Substrates: fatty acid
  Protein: fadD6 (O05307) - Medium/long-chain-fatty-acid--CoA ligase FadD6 - Mycobacterium tuberculosis (strain ATCC 25618 / H37Rv) - Mitochondrion outer membrane / Multi-pass membrane protein
  PMIDs: 9634230, 12218036
  Pfam: PF00501

4.C.1.1.4  Long chain fatty acyl CoA synthase (ligase), (EC 6.2.1.3) Bacteria, archaea, eukaryotes FadD of E. coli (P69451)
  Substrates: fatty acid
  Protein: fadD (P69451) - Long-chain-fatty-acid--CoA ligase - Escherichia coli (strain K12) - 2 TMS - Membrane / Peripheral membrane protein
  PMIDs: 8107670, 1460045, 9097040, 9278503, 16738553, 12034706
  Pfam: PF00501, PF13193

4.C.1.1.5  Peroxysomal fatty acyl CoA synthase (ligase) or long chain fatty acid transporter-2, FATP2, of 620 aas and 2 TMSs. FATP2 may be a major apical proximal tubule nonesterified fatty acid transporter that regulates lipoapoptosis and may be an amenable target for the prevention of CKD progression (Khan et al. 2017).
  Example: SLC27A2 of Homo sapiens [Animals]
  Substrates: fatty acid
  Protein: SLC27A2 (O14975) - Long-chain fatty acid transport protein 2 - Homo sapiens (Human) - 2 TMS - Endoplasmic reticulum membrane / Multi-pass membrane protein
  OMIM: 603247
  PMIDs: 10198260, 14702039, 16572171, 11980911, 18669648, 15489334, 21269460
  Pfam: PF00501

4.C.1.1.6  Carnitine/crotonobetaine CoA synthase (ligase), CaiC (EC 6.3.2.) BacteriaCaiC of E. coli (P31552)
  Substrates: (E)-4-(trimethylammonio)but-2-enoate, carnitinium
  Protein: caiC (P31552) - Crotonobetaine/carnitine--CoA ligase - Escherichia coli (strain K12) - Secreted
  PMIDs: 7815937, 1630901, 9278503, 16738553, 12664169, 11749953, 15518548
  Pfam: PF00501

4.C.1.1.7  4-Coumarate CoA synthase (ligase 2) (EC 6.2.1.12) Eukaryota Viridiplantae, Streptophyta 4-Coumarate CoA ligase of Solanum tuberosum (P38165)
  Substrates: fatty acid
  Protein: 4CL1 (Q42524) - 4-coumarate--CoA ligase 1 - Arabidopsis thaliana (Mouse-ear cress) - 1 TMS - Membrane / Multi-pass membrane protein
  Structures: 3TSY
  PMIDs: 7640359, 10417722, 11130712, 14593172, 11576429, 12805634, 12819348, 15677481, 16738863
  Pfam: PF00501

4.C.1.1.8  Bile-acyl CoA synthetase/ Very long chain acyl CoA synthetase-related protein (Solute carrier family 27 member 5) (Gimeno, 2007)AnimalsFatP5 of Mus musculus (Q4LDG0)
  Substrates: fatty acid
  Protein: Slc27a5 (Q4LDG0) - Long-chain fatty acid transport protein 5 - Mus musculus (Mouse) - 3 TMS - Endoplasmic reticulum membrane / Multi-pass membrane protein
  PMIDs: 9642112, 15489334, 9671728, 11980911
  Pfam: PF00501

4.C.1.1.9  Long-chain fatty acid trans-plasma membrane translocase or trapping enzyme, FATP1 (Insulin regulated). FATP1 has acyl-CoA ligase activity. (Martin et al., 2000; Hatch et al., 2002). FATP1 plays a role in porcine intramuscular preadipocytes proliferation and differentiation (Chen et al. 2017). It is a skeletal muscle protein, involved in fatty acid transport, that influences fatty acid oxidation rates (Maunder et al. 2023). AI-based homology modelling of fatty acid transport protein 1 (FATP1) using AlphaFold has allowed structural elucidation and molecular dynamics exploration (Acharya et al. 2023). The FATP1 gene is expressed differentially in rat Alzhemier's Disease (Puris et al. 2022).
  Example: SLC27A1 of Homo sapiens [Animals]
  Substrates: fatty acid
  Protein: SLC27A1 (Q6PCB7) - Long-chain fatty acid transport protein 1 - Homo sapiens (Human) - 1 TMS - Cell membrane / Single-pass membrane protein
  PMIDs: 15057824, 15489334, 10873384, 12235169
  Pfam: PF00501

4.C.1.1.10  Long-chain fatty acid transport protein 4 (FATP-4) (Fatty acid transport protein 4) (EC 6.2.1.-) (Solute carrier family 27 member 4). FATP4 is one of a family of six transmembrane proteins that facilitate long- and very long-chain fatty acid uptake. FATP4 is expressed in several tissues, including skin. Mutations in human SLC27A4, which encodes FATP4, cause ichthyosis prematurity syndrome, characterized by a thick desquamating epidermis and premature birth (PMID 23271751). There is an inverse correlation between fatty acid transport protein 4 and vision in Leber congenital amaurosis-associated with the RPE65 mutation (Li et al. 2020). Emodin influences expression of its structural gene (Cheng et al. 2021). It is a skeletal muscle protein, involved in fatty acid transport, that influences fatty acid oxidation rates (Maunder et al. 2023).
  Example: SLC27A4 of Homo sapiens [Animals]
  Substrates: fatty acid
  Protein: SLC27A4 (Q6P1M0) - Long-chain fatty acid transport protein 4 - Homo sapiens (Human) - 1 TMS - Membrane / Multi-pass membrane protein
  PMIDs: 9878842, 14702039, 15164053, 15489334, 21269460, 14715877, 19631310, 20815031
  Pfam: PF00501

4.C.1.1.11  Long-chain fatty acid transport protein 6 (FATP-6) (Fatty acid transport protein 6) (Fatty-acid-coenzyme A ligase, very long-chain 2) (Solute carrier family 27 member 6) (Very long-chain acyl-CoA synthetase homologue 1) (VLCSH1) (hVLCS-H1)
  Example: SLC27A6 of Homo sapiens [Animals]
  Substrates: fatty acid
  Protein: SLC27A6 (Q9Y2P4) - Long-chain fatty acid transport protein 6 - Homo sapiens (Human) - Membrane / Multi-pass membrane protein
  PMIDs: 12556534, 17974005, 15489334
  Pfam: PF00501

4.C.1.1.12  Long-chain fatty acid transport protein 3 (FATP-3) (Fatty acid transport protein 3) (EC 6.2.1.-) (Solute carrier family 27 member 3) (Very long-chain acyl-CoA synthetase homologue 3) (VLCS-3)
  Example: SLC27A3 of Homo sapiens [Animals]
  Substrates: fatty acid
  Protein: SLC27A3 (Q5K4L6) - Long-chain fatty acid transport protein 3 - Homo sapiens (Human) - 2 TMS - Mitochondrion membrane / Multi-pass membrane protein
  PMIDs: 12975309, 14702039, 16710414, 15489334
  Pfam: PF00501

4.C.1.1.13  Bile acyl-CoA synthetase (BACS) (EC 6.2.1.7) (Bile acid-CoA ligase) (BA-CoA ligase) (BAL) (Cholate--CoA ligase) (Fatty acid transport protein 5) (FATP-5) (Fatty-acid-coenzyme A ligase, very long-chain 3) (Solute carrier family 27 member 5) (Very long-chain acyl-CoA synthetase homologue 2) (VLCS-H2) (VLCSH2) (Very long-chain acyl-CoA synthetase-related protein) (VLACS-related) (VLACSR). Psoraleae Fructus ethanol extracts induced hepatotoxicity by damaging mitochondria, reducing fatty acid beta-oxidation levels, and inhibiting fatty acids ingested by bile in part due in part to low level expression of SLC27A5 (Guo et al. 2023).
  Example: SLC27A5 of Homo sapiens [Animals]
  Substrates: fatty acid
  Protein: SLC27A5 (Q9Y2P5) - Long-chain fatty acid transport protein 5 - Homo sapiens (Human) - 3 TMS - Endoplasmic reticulum membrane / Multi-pass membrane protein
  PMIDs: 10479480, 14702039, 10749848, 11980911
  Pfam: PF00501

4.C.1.1.14  Long chain fatty acyl-CoA ligase (synthetase) (E.C. 6.2.1.3) (Pulsifer et al., 2012).
  Example: LCFA ligase of Arabidopsis thaliana (Q9XIA9) [Plants]
  Substrates: fatty acid
  Protein: LACS2 (Q9XIA9) - Long chain acyl-CoA synthetase 2 - Arabidopsis thaliana (Mouse-ear cress) - Endoplasmic reticulum
  PMIDs: 12177484, 11130712, 14593172, 12805634, 14973169, 15960613, 17396154, 17449808, 17434992, 18952782, 19392700, 20237894
  Pfam: PF00501

4.C.1.1.15  Long chain fatty acyl-CoA ligase 2 of 744 aas. May play a role in lauric acid transport and thioesterification (Visser et al. 2007).
  Example: Faa2 of Saccharomyces cerevisiae [Yeast]
  Substrates: dodecanoic acid
  Protein: FAA2 (P39518) - Long-chain-fatty-acid--CoA ligase 2 - Saccharomyces cerevisiae (strain ATCC 204508 / S288c) (Baker's yeast) - Cytoplasm

4.C.1.1.16  Bifunctional protein, Aas of 719 aas and 3 - 5 TMSs. Plays a role in lysophospholipid acylation. Transfers fatty acids to the 1-position via an enzyme-bound acyl-ACP intermediate in the presence of ATP and magnesium. Its physiological function is to regenerate phosphatidylethanolamine from 2-acyl-glycero-3-phosphoethanolamine (2-acyl-GPE) formed by transacylation reactions or degradation by phospholipase A1.
  Example: Aas of E. coli
  Substrates: fatty acid
  Protein: aas (P31119) - Bifunctional protein Aas - Escherichia coli (strain K12) - 5 TMS - Cell inner membrane / Multi-pass membrane protein

4.C.1.1.17  The fatty acid transport protein-1, FATP-1 of 646 aas and from 1 to several TMSs. Expression levels of the encoding gene occurs in a tissue and gender-specific fashon (Song et al. 2008).
  Example: FatP1 of Gallus gallus
  Substrates: fatty acid
  Protein: Q2L7E6 - Fatty acid transport protein-1 - Gallus gallus (Chicken) - 1 TMS

4.C.1.1.18  Hybrid PKS-NRPS synthetase of 1561 aas and as many as ~12 moderately hydrophobic peaks that may be TMSs (Armitage et al. 2019).
  Example: PKS-NRPS synthetase of Alternaria gaisen
  Protein: KAB2105161.1 - Hybrid PKS-NRPS synthetase - Alternaria gaisen

4.C.1.1.19  Hybrid PKS-NRPS synthetase; part of the gene cluster that mediates the biosynthesis of the toxin tenuazonic acid (TeA), an inhibitor of protein biosynthesis on ribosomes by suppressing the release of new protein (Yun et al. 2015, Ninomiya et al. 2020, Yun et al. 2020). TAS1 alone is sufficient for TeA synthesis via the condensation of isoleucine (Ile) with acetoacetyl-CoA by the N-termainal NRPS module and subsequent cyclization conducted by the C-terminal KS domain (Yun et al. 2015, Yun et al. 2020).
  Example: PLS-NRPS synthetase of Magnaporthe oryzae (Rice blast fungus) (Pyricularia oryzae)
  Protein: TAS1 (G4N137) - Hybrid PKS-NRPS synthetase TAS1 - Pyricularia oryzae (strain 70-15 / ATCC MYA-4617 / FGSC 8958) (Rice blast fungus) (Magnaporthe oryzae)

4.C.1.1.20  Microcystin (MC), McyB, of 118 aas. In vivo, it inhibits the mitochondrial transition channel, and can inhibit the hepatocyte apoptosis induced by MC-LR (Liu et al. 2011). Synthesis of microcystins in Microcystis aeruginosa is regulated by phosphate transport (Zhang et al. 2021). MC synthesis is inhibited by 4'-dihydroxyflavone (DHF) (Yu et al. 2023).
  Example: McyB of Microcystis aeruginosa
  Protein: ASW22393.1 - microcystin, partial - Microcystis aeruginosa KG07

4.C.1.1.21  Long-chain-fatty-acid--CoA ligase 4, ACSL4, of 711 aas and 1 N-terminal TMS. It catalyzes the conversion of long-chain fatty acids to their active form , acyl-CoA, for both synthesis of cellular lipids, and degradation via beta-oxidation. It is one of six newly discovered exo- proteins (ACSL4, IGSF8, ITGA2, ITGA5, ITGB3, MYOF) that may serve as lineage specific extracellular vesicle-associated protein biomarkers for the early detection of high grade serous ovarian cancer (Trinidad et al. 2023; Ohkuni et al. 2013). It preferentially activates arachidonate and eicosapentaenoate as substrates (Golej et al. 2011).
  Example: ACSL4 of Homo sapiens
  Substrates: fatty acid, all-cis-5,8,11,14,17-icosapentaenoic acid, arachidonic acid
  Protein: ACSL4 (O60488) - Long-chain-fatty-acid--CoA ligase 4 - Homo sapiens (Human) - 2 TMS - Mitochondrion outer membrane / Single-pass type III membrane protein

4.C.1.1.22  Long-chain fatty acid transport protein 1 (FATP1) of 680 aas and 5 or 6 TMSs, one or two at residiues 160 - 190, 3 at residues 240 - 350, and one at residue position 450. This nematode has lost the capacity to synthesise the necessary lipids de novo and has instead evolved to obtain fatty acids and their derivatives from its host (Li et al. 2024). TsFATP1 plays an essential role in lipid metabolism, moulting, and the development of T. spiralis.
  Example: FATP1 of Trichinella spiralis
  Substrates: fatty acid
  Protein: KRY37099.1 - Long-chain fatty acid transport protein 1 - Trichinella spiralis - 3 TMS

4.C.1.1.74  -Coumarate CoA synthase (ligase 2) (EC 6.2.1.12) Plants4-Coumarate CoA ligase of Solanum tuberosum (P38165)